MNXR114458: S-adenosyl 3-(methylsulfanyl)propylamine:spermidine 3-aminopropyltransferase (N4-aminopropylspermidine synthesizing)

Reaction: S-methyl-5'-thioadenosine + N(4)-aminopropylspermidine + H(+) = S-adenosyl 3-(methylsulfanyl)propylamine + spermidine
Mass and charge balanced.
EC numbers: 2.5.1.128 (N(4)-bis(aminopropyl)spermidine synthase)

The same reaction in each source database:
- KEGG R11159 (S-adenosyl 3-(methylsulfanyl)propylamine:spermidine 3-aminopropyltransferase (N4-aminopropylspermidine synthesizing)): S-Adenosylmethioninamine + Spermidine <=> 5'-Methylthioadenosine + N4-Aminopropylspermidine
- MetaCyc RXN-15864: S-adenosyl 3-(methylsulfanyl)propylamine + spermidine => S-methyl-5'-thioadenosine + N4-aminopropylspermidine + H+
- Rhea 42876: S-adenosyl 3-(methylsulfanyl)propylamine + spermidine = N(4)-aminopropylspermidine + S-methyl-5'-thioadenosine + H(+)
- ModelSEED rxn40959: Spermidine + S-Adenosylmethioninamine = 2 H+ + 5-Methylthioadenosine + N4-aminopropylspermidine
